Type: synthetic organic

Targets:
Rho associated coiled-coil containing protein kinase 1 [ROCK1] (inhibitor, inhibition, selective; pIC50 8.8; human; PMID 17018693)
Rho associated coiled-coil containing protein kinase 2 [ROCK2] (inhibitor, inhibition; pIC50 8.4; human; PMID 17018693)

Ligand: GSK269962A